MNXR207143: reaction in the MetaNetX namespace

Reaction: (S)-carnitine (MNXM1105736) [side 1] + O-octanoyl-(R)-carnitine (MNXM730472) [side 2] = (S)-carnitine (MNXM1105736) [side 2] + O-octanoyl-(R)-carnitine (MNXM730472) [side 1]
Mass and charge balanced. Transport between compartments.

The same reaction in each source database:
- VMH r0997: L-Carnitine [cytosol] + octanoyl carnitine [peroxisome] => L-Carnitine [peroxisome] + octanoyl carnitine [cytosol]
- VMH r2434: L-Carnitine [mitochondrion] + octanoyl carnitine [cytosol] => L-Carnitine [cytosol] + octanoyl carnitine [mitochondrion]
